Organism: Sulfurisphaera tokodaii (strain DSM 16993 / JCM 10545 / NBRC 100140 / 7) (Sulfolobus tokodaii)

Sub-pathway: D-glyceraldehyde 3-phosphate from glycerone phosphate
Step 1 of 1: Triosephosphate isomerase, gene tpiA (STK_20300), UniProt Q96YZ9, EC 5.3.1.1
  D-glyceraldehyde 3-phosphate = dihydroxyacetone phosphate [RHEA:18585]
  Location: Cytoplasm
  Evidence for the pathway: by sequence model

Sub-pathway: pyruvate from D-glyceraldehyde 3-phosphate
Step 1 of 5: Glyceraldehyde-3-phosphate dehydrogenase, gene gap (STK_13560), UniProt Q971K2, EC 1.2.1.59
  D-glyceraldehyde 3-phosphate + phosphate + NADP(+) = (2R)-3-phospho-glyceroyl phosphate + NADPH + H(+) [RHEA:10296]
  D-glyceraldehyde 3-phosphate + phosphate + NAD(+) = (2R)-3-phospho-glyceroyl phosphate + NADH + H(+) [RHEA:10300]
  Location: Cytoplasm
  Evidence for the pathway: by sequence model
Step 2 of 5: Phosphoglycerate kinase, gene pgk (STK_13570), UniProt Q971K1, EC 2.7.2.3
  (2R)-3-phosphoglycerate + ATP = (2R)-3-phospho-glyceroyl phosphate + ADP [RHEA:14801]
  Location: Cytoplasm
  Evidence for the pathway: by sequence model
Step 3 of 5: 2,3-bisphosphoglycerate-independent phosphoglycerate mutase, gene apgM (STK_03770), UniProt Q975P3, EC 5.4.2.12
  (2R)-2-phosphoglycerate = (2R)-3-phosphoglycerate [RHEA:15901]
  Evidence for the pathway: by sequence model
Step 4 of 5: Enolase, gene eno (STK_12120), UniProt Q972B6, EC 4.2.1.11
  (2R)-2-phosphoglycerate = phosphoenolpyruvate + H2O [RHEA:10164]
  Cofactors: Mg(2+)
  Location: Cytoplasm. Secreted. Cell surface
  Evidence for the pathway: by sequence model

Pathway: glycolysis (carbohydrate degradation) in Sulfurisphaera tokodaii (strain DSM 16993 / JCM 10545 / NBRC 100140 / 7) (Sulfolobus tokodaii).
